Caption: During stimuli such as oxidative stress, FoxO can be linked to a number of pathways that directly modulate FoxO activity, such as protein kinase B (Akt), the IκB kinase (IKK) pathway, and NF-κB, or that require FoxO to ultimately determine several cellular processes such as cell cycle regulation, apoptosis, immune system modulation, and malignancy.
Paper: Rogue proliferation versus restorative protection: Where do we draw the line for Wnt and Forkhead signaling?. Kenneth Maiese, et al. Expert Opin Ther Targets. ;12(7):905-916. PMC2570709, F2
Pathway figure: Rogue proliferation versus restorative protection: Where do we draw the line for Wnt and Forkhead signaling?
